Enzyme: anthraniloyl-CoA monooxygenase
EC 1.14.13.40
Class: Oxidoreductases > Acting on paired donors, with incorporation or reduction of molecular oxygen > With NADH or NADPH as one donor, and incorporation of one atom of oxygen into the other donor
Systematic name: anthraniloyl-CoA,NAD(P)H:oxygen oxidoreductase (de-aromatizing)
Also called: anthraniloyl coenzyme A reductase; 2-aminobenzoyl-CoA monooxygenase/reductase

Reaction
  anthraniloyl-CoA + 2 NAD(P)H + 2 H+ + O2 = 2-amino-5-oxocyclohex-1-enecarboxyl-CoA + H2O + 2 NAD(P)+

Reactions in KEGG
  Anthraniloyl-CoA + Oxygen + 2 NADH + 2 H+ <=> 2-Amino-5-oxocyclohex-1-enecarbonyl-CoA + H2O + 2 NAD+ (R03998)
  Anthraniloyl-CoA + Oxygen + 2 NADPH + 2 H+ <=> 2-Amino-5-oxocyclohex-1-enecarbonyl-CoA + H2O + 2 NADP+ (R03999)

Substrates
  anthraniloyl-CoA; NADH; NADPH; H+; O2

Products
  2-amino-5-oxocyclohex-1-enecarboxyl-CoA; H2O; NAD+; NADP+

Pathways
  Aminobenzoate degradation (map00627)
  Microbial metabolism in diverse environments (map01120)

Comment
  A flavoprotein (FAD). The non-aromatic product is unstable and releases CO2 and NH3, forming 1,4-cyclohexanedione.

Orthologs
  anthraniloyl-CoA monooxygenase (K09461)

History
  EC 1.14.13.40 created 1992

References
  Buder R and Fuchs G. 2-Aminobenzoyl-CoA monooxygenase/reductase, a novel type of flavoenzyme. Purification and some properties of the enzyme. Eur J Biochem 185:629-35 (1989) PMID:2591379
  Buder R et al. 2-Aminobenzoyl-CoA monooxygenase/reductase, a novel type of flavoenzyme. Studies on the stoichiometry and the course of the reaction. Eur J Biochem 185:637-43 (1989) PMID:2591380
  Langkau B et al. 2-Aminobenzoyl-CoA monooxygenase/reductase, a novel type of flavoenzyme. Identification of the reaction products. Eur J Biochem 191:365-71 (1990) PMID:2384085
